Purine nucleoside salvage in Thermodesulfovibrio yellowstonii (strain ATCC 51303 / DSM 11347 / YP87)

Class: Purine metabolism

Member: Probable S-methyl-5'-thioinosine phosphorylase, gene THEYE_A0977, UniProt B5YKP5, EC 2.4.2.44
  S-methyl-5'-thioinosine + phosphate => 5-(methylsulfanyl)-alpha-D-ribose 1-phosphate + hypoxanthine [RHEA:30643]
  Function: Catalyzes the phosphorolytic cleavage of S-methyl-5'-thioinosine (MTI) to hypoxanthine and 5-methylthioribose-1-phosphate. Involved in the breakdown of S-methyl-5'-thioadenosine (MTA), a major by-product of polyamine biosynthesis. Catabolism of (MTA) occurs via deamination to MTI and phosphorolysis to hypoxanthine.
  Evidence for the pathway: by sequence model
